Target: DUS4L
Organism: Homo sapiens
Identifier: O95620
Protein name: tRNA-dihydrouridine(20a/20b) synthase [NAD(P)+]-like

Regulation collected from pathway and interaction resources:
1. AR (Androgen receptor) regulates transcription of DUS4L [HTRIdb; PMID 20610535]

Intercellular roles and location: intracellular